Thimerosal
Mus musculus, Comparative Toxicogenomics Database, MeSH D013849

Thimerosal results in increased expression of mRNA:
- Abca8a, Ankrd44, Cd79b, Cdhr1, Cga, Cobll1, Cog3, Dcx, Dlx6os1, Epcam, Fabp7, Fam76b, Frmd7, Frmpd3, Fshb, Gh, Ghrhr, Gng4, Gnrhr, Kcnb2, Lgr5, Lgr6, Lhb, Lpcat1, Ms4a15, Npas3, Omp, Pard3b, Pomc, Pou1f1, Prl, Rab30, Rab3gap1, Rasgef1a, Rfc1, Sgpl1, Six6, Sox9, Sp8, Sun2, Sycp3, Tcam1, Tshb, Zc3h12c, Zfp655 (PMID 24675092)
- Mt1, Mt2, Mt3 (PMID 19357975)

Thimerosal results in decreased expression of mRNA:
- Adgrb2, Ano4, Bltp3a, Cd6, Cfp, Creb1, Crip3, Dkkl1, Egfl7, Folr1, Hes3, Hspa1a, Ier5l, Kif21b, Kif22, Lrrc26, Ltbp2, Luzp1, Lysmd4, Megf6, Mid1, Mir29c, Mzf1, Nkain2, Nlrx1, Ntrk3, Plekha6, Rbm7, Rbpj, Rell1, Rmrp, Rusc2, Sox18, Srl, Tbrg4, Tet3, Thpo, Tmem240, Tpcn1, Usp29, Wdr86, Zfp382, Zfp958 (PMID 24675092)

Thimerosal results in increased expression of protein:
- Fshb, Lhb, Pomc, Prl, Tshb (PMID 24675092)
- Mt1, Mt2 (PMID 19357975)
- Slc1a1 (PMID 15184908)

Thimerosal results in decreased expression of protein:
- Grin1, Grin2b (PMID 15184908)
- Birc5 (PMID 23145070)

Thimerosal results in increased cleavage of protein:
- Casp3, Casp9 (PMID 23145070)

Thimerosal results in decreased phosphorylation of protein:
- Akt1 (PMID 23145070)

Thimerosal affects the expression of protein:
- Grik5 (PMID 15184908)

Thimerosal affects the expression of mRNA:
- Mt1 (PMID 19386279)

Interactions in context:
- Thimerosal promotes the reaction [Wortmannin results in decreased phosphorylation of AKT1 protein] (PMID 23145070)
- Wortmannin promotes the reaction [Thimerosal results in decreased phosphorylation of AKT1 protein] (PMID 23145070)
- BIRC5 mutant form promotes the reaction [Thimerosal results in increased cleavage of CASP3 protein] (PMID 23145070)
- BIRC5 mutant form promotes the reaction [Thimerosal results in increased cleavage of CASP9 protein] (PMID 23145070)
- BIRC5 protein inhibits the reaction [Thimerosal results in increased cleavage of CASP3 protein] (PMID 23145070)
- BIRC5 protein inhibits the reaction [Thimerosal results in increased cleavage of CASP9 protein] (PMID 23145070)
- IGF1 protein inhibits the reaction [Thimerosal results in decreased expression of BIRC5 protein] (PMID 23145070)
- Thimerosal promotes the reaction [BIRC5 mutant form results in increased cleavage of CASP3 protein] (PMID 23145070)
- Thimerosal promotes the reaction [BIRC5 mutant form results in increased cleavage of CASP9 protein] (PMID 23145070)
- benzoylcarbonyl-aspartyl-glutamyl-valyl-aspartyl-fluoromethyl ketone inhibits the reaction [Thimerosal results in increased cleavage of CASP3 protein] (PMID 23145070)
- benzyloxycarbonyl-leucyl-glutamyl-histidyl-aspartic acid fluoromethyl ketone inhibits the reaction [Thimerosal results in increased cleavage of CASP3 protein] (PMID 23145070)
- IGF1 protein inhibits the reaction [Thimerosal results in increased cleavage of CASP3 protein] (PMID 23145070)
- Thimerosal promotes the reaction [Wortmannin results in increased cleavage of CASP3 protein] (PMID 23145070)
- Wortmannin promotes the reaction [Thimerosal results in increased cleavage of CASP3 protein] (PMID 23145070)
- benzyloxycarbonyl-leucyl-glutamyl-histidyl-aspartic acid fluoromethyl ketone inhibits the reaction [Thimerosal results in increased cleavage of CASP9 protein] (PMID 23145070)
- IGF1 protein inhibits the reaction [Thimerosal results in increased cleavage of CASP9 protein] (PMID 23145070)
- Thimerosal promotes the reaction [Wortmannin results in increased cleavage of CASP9 protein] (PMID 23145070)
- Wortmannin promotes the reaction [Thimerosal results in increased cleavage of CASP9 protein] (PMID 23145070)
- CD28 affects the susceptibility to Thimerosal (PMID 15808517)
- IFNG affects the susceptibility to Thimerosal (PMID 15808517)
- IL6 affects the susceptibility to Thimerosal (PMID 15808517)

Effects on cell and tissue processes:
- benzoylcarbonyl-aspartyl-glutamyl-valyl-aspartyl-fluoromethyl ketone inhibits the reaction [Thimerosal results in increased apoptotic process], in Myoblasts, Cell Line (PMID 23145070)
- benzyloxycarbonyl-leucyl-glutamyl-histidyl-aspartic acid fluoromethyl ketone inhibits the reaction [Thimerosal results in increased apoptotic process], in Myoblasts, Cell Line (PMID 23145070)
- BIRC5 mutant form promotes the reaction [Thimerosal results in increased apoptotic process], in Myoblasts, Cell Line (PMID 23145070)
- BIRC5 protein inhibits the reaction [Thimerosal results in increased apoptotic process], in Myoblasts, Cell Line (PMID 23145070)
- IGF1 protein inhibits the reaction [Thimerosal results in increased apoptotic process], in Myoblasts, Cell Line (PMID 23145070)
- Thimerosal promotes the reaction [Wortmannin results in increased apoptotic process], in Myoblasts, Cell Line (PMID 23145070)
- Thimerosal results in increased apoptotic process, in Myoblasts, Cell Line (PMID 23145070)
- Wortmannin promotes the reaction [Thimerosal results in increased apoptotic process], in Myoblasts, Cell Line (PMID 23145070)
- Thimerosal results in decreased cell population proliferation, in Myoblasts, Cell Line (PMID 23145070)
- Thimerosal affects chemical synaptic transmission, in Neurons (PMID 24675092)
- Thimerosal results in increased negative regulation of mitotic cell cycle, in Myoblasts, Cell Line (PMID 23145070)
- Thimerosal results in decreased nervous system development, in Eye, Neural Pathways (PMID 24675092)
- Thimerosal results in increased neuron death, in Prefrontal Cortex, Temporal Lobe, Hippocampus, Neurons (PMID 24675092)
- Thimerosal affects neuron development, in Neurons (PMID 24675092)
- Thimerosal results in increased positive regulation of cell death, in Embryonic Stem Cells, Cells, Cultured (PMID 27015953)
- Thimerosal results in increased positive regulation of cell death, in Neural Stem Cells, Cells, Cultured (PMID 27015953)
- Thimerosal affects regulation of endocrine process, in Endocrine System (PMID 24675092)
- IGF1 protein inhibits the reaction [Thimerosal results in increased release of cytochrome c from mitochondria], in Myoblasts, Cell Line (PMID 23145070)
- Thimerosal promotes the reaction [Wortmannin results in increased release of cytochrome c from mitochondria], in Myoblasts, Cell Line (PMID 23145070)
- Thimerosal results in increased release of cytochrome c from mitochondria, in Myoblasts, Cell Line (PMID 23145070)
- Wortmannin promotes the reaction [Thimerosal results in increased release of cytochrome c from mitochondria], in Myoblasts, Cell Line (PMID 23145070)
- Thimerosal results in decreased social behavior (PMID 24675092)
